# cg0051 regulon

Organism: Corynebacterium glutamicum ATCC 13032
Source: CoryneRegNet 7

Activated targets (3):
Operon starting at cg0052
  - cg0052: predicted
  - cg0053: predicted
  - cg0054: predicted
